Pathway figure: Leveraging molecular targeted drugs and immune checkpoint inhibitors treat advanced thyroid carcinoma to achieve thyroid carcinoma redifferentiation
Paper: Leveraging molecular targeted drugs and immune checkpoint inhibitors treat advanced thyroid carcinoma to achieve thyroid carcinoma redifferentiation. Jing-Yang Su, et al. Am J Cancer Res. 2024;14(2):407-428. PMC10915323, F1
Candidate Homo sapiens genes, from OCR of the figure and alias matching: HGF, GDNF, EGF, EGFR, RET, FLT3, MTOR, TPO

Caption: The major signaling pathways of molecular targeted drugs. FL, FLT-3 ligand; FLT-3, FMS-like tyrosine kinase-3; GDNF, glial cell-derived neurotrophic factor; GFRα, GDNF family receptor α; RET, rearranged during transfection; HGF, hepatocyte growth factor; MET, mesenchymal-epithelial transition factor; SCF, stem cell factor; c-KIT, proto-oncogene proteins c-kit; EGF, epidermal growth factor; EGFR, epidermal growth factor receptor; VEGF, vascular endothelial growth factor; VEGFR, vascular endothelial growth factor receptor; PDGF, platelet-derived growth factor; PDGFR, platelet-derived growth factor receptor; FGF, fibroblast growth factor; FGFR, fibroblast growth factor receptor; PI3K (phosphatidylinositol-3 kinase)/AKT/mammalian target of rapamycin (mTOR) signaling pathway; RAS/RAF/MEK/ERK signaling pathway.
